Relations of Homo sapiens FLNA in NCI Pathway Interaction Database, through Pathway Commons
These relations were computed from reaction records, so a cited paper may support only one of the underlying steps.

FLNA catalyses a step that follows the step catalysed by AGT [PMID 1883394, 8125934, 9846481, 10677043, 11287959, 11355880 and 11 more]; PTP4A3 [PMID 1883394, 8125934, 9846481, 10677043, 11287959, 11355880 and 11 more].